A compound

Properties
* Formula: C6H14N4O3
* Exact mass: 190.1066
* Mol weight: 190.20

Reactions
* L-Arginine + 2-Oxoglutarate + Oxygen <=> this compound + Succinate + CO2 (R09363, EC 1.14.11.41)
* this compound <=> L-Capreomycidine + H2O (R09364, EC 4.2.1.145)

Pathways
* Biosynthesis of various antibiotics (map00998)
* Biosynthesis of secondary metabolites (map01110)

This compound is beta-Hydroxyarginine.
KEGG compound C18473
Also called: (3S)-Hydroxy-(2S)-arginine; (2S,3S)-3-Hydroxyarginine; (3S)-3-Hydroxy-L-arginine

Cross-references
* PubChem: 124489147
* PDB-CCD: ZZU[PDBj]
